11-oxotestosterone (Homo sapiens): relations recorded in HumanCyc
Pathway Commons derived these pairs by rule from the database's reactions. Any PMIDs belong to those reactions, and may not test the pair.

11-oxotestosterone is produced from 11beta-hydroxytestosterone; adrenosterone.
11-oxotestosterone is used to produce 11beta-hydroxytestosterone; adrenosterone.